Organism: Homo sapiens

Subunits
Leukocyte surface antigen CD47 (CD47, UniProt Q08722). Has a role in both cell adhesion by acting as an adhesion receptor for THBS1 on platelets, and in the modulation of integrins. Plays an important role in memory formation and synaptic plasticity in the hippocampus (By similarity). Receptor for SIRPA, binding to which prevents maturation of immature dendritic cells and inhibits cytokine production by mature dendritic cells. Interaction with SIRPG mediates cell-cell adhesion, enhances superantigen-dependent T-cell-mediated proliferation and costimulates T-cell activation. May play a role in membrane transport and/or integrin dependent signal transduction. May prevent premature elimination of red blood cells. May be involved in membrane permeability changes induced following virus infection.
Integrin alpha-4 (ITGA4, UniProt P13612). Integrins alpha-4/beta-1 (VLA-4) and alpha-4/beta-7 are receptors for fibronectin. They recognize one or more domains within the alternatively spliced CS-1 and CS-5 regions of fibronectin. They are also receptors for VCAM1. Integrin alpha-4/beta-1 recognizes the sequence Q-I-D-S in VCAM1. Integrin alpha-4/beta-7 is also a receptor for MADCAM1. It recognizes the sequence L-D-T in MADCAM1. On activated endothelial cells integrin VLA-4 triggers homotypic aggregation for most VLA-4-positive leukocyte cell lines. It may also participate in cytolytic T-cell interactions with target cells.
Integrin beta-1 (ITGB1, UniProt P05556)

Enzyme or complex: ITGA4-ITGB1-CD47 complex